Regulator: PHF20 (PHD finger protein 20)
Species: Homo sapiens
Database: CollecTRI2
Regulator class: DNA-binding transcription factor
Content: signed links from curated resources and from text mining of abstracts (ExTRI2); counts in brackets are statements of an increase or a decrease

Activated targets (7):
- YY1 (YY1 transcription factor): ExTRI2 (3 up, 0 down); PMID 32555448
- IBSP (integrin binding sialoprotein): ExTRI2; PMID 28808306
- NOBOX (NOBOX oogenesis homeobox): ExTRI2; PMID 28808306
- CCN4 (cellular communication network factor 4): ExTRI2; PMID 33117706
- POU5F1 (POU class 5 homeobox 1): ExTRI2 (2 up, 0 down); PMID 29452418, 28423536
- SOX2 (SRY-box transcription factor 2): ExTRI2; PMID 29452418
- RUNX2 (RUNX family transcription factor 2): ExTRI2 (3 up, 0 down); PMID 28808306

Repressed targets (3):
- CDKN1A (cyclin dependent kinase inhibitor 1A): ExTRI2; PMID 22975685
- MYOD1 (myogenic differentiation 1): ExTRI2; PMID 32555448
- TP53 (tumor protein p53): ExTRI2 (4 up, 2 down); PMID 27825090, 22334668, 22864287, 31223206, 22975685

Targets with no sign in the literature, given a positive sign by the database's default rules (2):
- CCL3 (C-C motif chemokine ligand 3): ExTRI2; PMID 29033691
- FEN1 (flap structure-specific endonuclease 1): ExTRI2; PMID 29033691
